Data on one enzyme class from the literature (BRENDA) (part 3 of 6)
Reaction: orotidine 5'-phosphate = UMP + CO2
Reaction and mechanism in Methanothermobacter thermautotrophicus: orotidine 5'-phosphate = UMP + CO2 (mechanism) [Wu 2002]; orotidine 5'-phosphate = UMP + CO2 (mechanism, thermodynamic data) [Gao 2003, Lee 2001]; orotidine 5'-phosphate = UMP + CO2 (catalytic mechanism) [Wu 2000b]
Natural substrates and products in Methanothermobacter thermautotrophicus: Orotidine 5'-phosphate -> UMP + CO2 (catalyzes the last step of de novo pyrimidine synthesis) [Wu 2002]; Orotidine 5'-phosphate -> UMP + CO2 [Gao 2003, Poduch 2006, Bello 2007, Hu 2008, Poduch 2008, Bello 2008, Chien 2008, Kotra 2008]; Orotidine 5'-phosphate -> UMP + CO2 (catalyzes the final step in the de novo biosynthesis of UMP) [Lee 2001]; Orotidine 5'-phosphate -> UMP + CO2 (last step in the biosynthesis of pyrimidine nucleotides) [Wu 2000b]
Substrates and products in Methanothermobacter thermautotrophicus: Orotidine 5'-phosphate -> UMP + CO2 [Wu 2000a, Meza-Avina 2010, Wu 2010, Lewis 2011]; Orotidine 5'-phosphate -> UMP + CO2 (mechanism, Lys-42, Asp-70, Lys-72 and Asp-75b form an alternate charged network around the reactive part of substrate, Lys-72 protonates the intermediate C6 carbanion) [Wu 2002]; 2'-deoxyorotidine 5'-phosphate -> 2'-deoxyuridine 5'-phosphate + CO2 (decreased catalytic rate compared with orotidine 5'-phosphate as substrate) [Gao 2003]; Orotidine 5'-phosphate -> UMP + CO2 (mechanism, enzyme conformation is more distorted in the reactant state than in the transition state, the energy released from conformation relaxation provides the predominant contribution to the rate enhancement, the active site consists of a network of charged residues Lys-42, Asp-70, Lys-72, Asp-75b) [Gao 2003]; 4-Thioorotidine 5'-phosphate -> 4-Thiouridine 5'-phosphate + CO2 (50% reduced kcat-value compared with orotidine 5'-phosphate as substrate) [Lee 2001]; not: 2-thioorotidine 5'-phosphate [Lee 2001]; Orotidine 5'-phosphate -> UMP + CO2 (mechanism involving an equilibrium pre-protonation of orotidine 5'-phosphate C5 by the catalytic Lys-72 residue that greatly reduces the barrier to subsequent decarboxylation, Lys-72 is not critical for substrate binding) [Lee 2001]; Orotidine 5'-phosphate -> UMP + CO2 (catalytic mechanism, the remarkable catalytic power is almost exclusively achieved via ground state destabilization of the reactive part of substrate, which is compensated for by strong binding of the phosphate and ribose groups, and to a lesser extend via transition state stabilization, enzyme/active site structure, mode of substrate binding) [Wu 2000b]; the enzyme also converts 6-cyano-UMP to barbituric acid monophosphate with low activity [Poduch 2006]; Orotidine 5'-phosphate -> UMP + CO2 (the enzyme catalyzes the decarboxylation of orotidine 5'-monophosphate without any covalent intermediates, active site residues in ODCase are involved in an extensive hydrogen-bonding network, active site Lys42) [Bello 2007]; 6-cyanouridine 5'-monophosphate -> 6-hydroxyuridine 5'-monophosphate + CN- [Chien 2008]; 6-cyanouridine 5'-monophosphate -> 6-hydroxyuridine 5'-monophosphate + CN- (pseudohydrolysis process) [Kotra 2008]; 6-cyano-UMP + H2O -> barbiturate ribonucleoside 5'-monophosphate + CN- [Wu 2010]; orotidine 5'-phosphate + H+ -> UMP + CO2 [Lewis 2011]; Orotidine 5'-phosphate -> UMP + CO2 (the remote 5'-phosphate group of the substrate activates the enzyme 240 millionfold, the activation corresponds to an intrinsic binding energy of 11.4 kcal/mol. This intrinsic binding energy is used to allow interactions both near the N-terminus of the active site loop and across the domain interface that stabilize both the Ec-S and Ec-S* complexes relative to the Eo-S complex) [Desai 2012]
Cofactors in Methanothermobacter thermautotrophicus: no cofactor requirement [Wu 2002]; no cofactors are involved in catalysis [Lee 2001]; ODCase contains no small molecule cofactors [Wu 2010]
Metals and ions in Methanothermobacter thermautotrophicus: no metal ion requirement [Wu 2002]; no metals are involved in catalysis [Lee 2001]; ODCase contains no metal ions [Wu 2010]
Activators (+) in Methanothermobacter thermautotrophicus: orotidine 5'-phosphate (the 5'-phosphate group of the substrate activates the enzyme 240000000fold. The binding of orotidine 5'-monophosphate is accompanied by a conformational change of the enzyme from an open, inactive conformation to a closed, active conformation. As the substrate traverses the reaction coordinate to form the stabilized vinyl carbanion/carbene intermediate, interactions that destabilize the carboxylate group of the substrate and stabilize the intermediate are enforced. The activation is equivalently described by an intrinsic binding energy of 11.4 kcal/mol. The residues that directly contact the 5'-phosphate group, participate in a hydrophobic cluster near the base of the active site loop that sequesters the bound substrate from the solvent, or that form hydrogen bonding interactions across the interface between the mobile and fixed half-barrel domains of the (beta/alpha)8-barrel structure. The data support a model in which the intrinsic binding energy provided by the 5'-phosphate group is used to allow interactions both near the N-terminus of the active site loop and across the domain interface that stabilize the complexes of the enzyme in the active closed conformation with the substrate or with the substrate intermediate with the destabilized carboxylate group relative to the complex of the enzyme in the open inactive conformation with the substrate) [Desai 2012]
Inhibitors (-) in Methanothermobacter thermautotrophicus: 6-aza-UMP [Wu 2000a, Hu 2008]; 6-Azauracil (competitive inhibitor) [Wu 2002]; 6-hydroxyuridine 5'-monophosphate (tightly binding competitive inhibitor) [Wu 2002]; guanidine hydrochloride (2 M, denaturates) [Wu 2002]; 6-azauridine 5'-phosphate [Lee 2001, Bello 2008]; 6-azauridine 5'-phosphate (mode of binding) [Wu 2000b]; UMP (weak inhibition) [Wu 2000b]; 1-methylorotate (modeling of binding and structure) [Poduch 2006]; 6-amino-1-methyluracil (modeling of binding and structure) [Poduch 2006]; 6-amino-UMP (competitive inhibition) [Poduch 2006]; 6-aza-UMP (competitive inhibition) [Poduch 2006]; 6-cyano-1-methyluracil (modeling of binding and structure) [Poduch 2006]; 6-cyano-UMP (competitive inhibition) [Poduch 2006]; 6-hydroxy-1-methyl uracil (modeling of binding and structure) [Poduch 2006]; barbituric acid monophosphate (i.e. 6-hydroxy-UMP) [Poduch 2006]; inhibitor synthesis, overview [Poduch 2006]; 6-iodouridine 5'-monophosphate (i.e. 6-iodo-UMP, irreversible inhibition, mass spectral analysis of the enzyme-inhibitor complex, binding to the enzyme is accompanied by loss of two protons and the iodo moiety, covalent bond formation) [Bello 2007]; 6-hydroxy-UMP [Hu 2008]; AMP [Poduch 2008]; CMP [Poduch 2008]; dAMP [Poduch 2008]; GMP [Poduch 2008]; IMP [Poduch 2008]; TMP [Poduch 2008]; UMP [Poduch 2008]; XMP [Poduch 2008]; 6-aminouridine 5'-phosphate [Bello 2008]; 6-azidouridine 5'-phosphate [Bello 2008]; 6-cyanouridine 5'-phosphate [Bello 2008]; 6-methyluridine 5'-phosphate [Bello 2008]; 6-aminouridine 5'-monophosphate [Kotra 2008]; 6-azidouridine 5'-monophosphate [Kotra 2008]; 6-cyanouridine 5'-monophosphate [Kotra 2008]; 6-iodouridine 5'-monophosphate [Kotra 2008]; 5-cyano-UMP (poor inhibition) [Meza-Avina 2010]; barbiturate ribonucleoside 5'-monophosphate (very potent inhibitor) [Meza-Avina 2010]; nifedipine (competitive inhibition) [Meza-Avina 2010]; nimodipine (competitive inhibition) [Meza-Avina 2010]; pyrazofurin (also known as pyrazomycin, potent inhibitor) [Meza-Avina 2010]; pyrazofurin-5'-monophosphate (slow tight binding inhibitor) [Meza-Avina 2010]; 6-iodouridine 5'-monophosphate (irreversible inhibitor) [Wu 2010]; 2'-deoxy-2'-fluoro-6-iodo-beta-D-uridine 5'-O-monophosphate [Lewis 2011]; 2'-deoxy-2'-fluoro-6-iodo-UMP [Lewis 2011]; 2'-deoxy-2'-fluoro-beta-D-arabinofuranosyl-cytosine [Lewis 2011]; 5-cyano-2'-deoxy-2'-fluoro-beta-D-uridine 5'-O-monophosphate [Lewis 2011]; 6-amido-2'-deoxy-2'-fluoro-beta-D-uridine 5'-O-monophosphate (poor inhibitor) [Lewis 2011]
Inhibitors (-) in Methanothermobacter thermautotrophicus: 6-amino-5-fluorouridine (competitive inhibition at submicromolar concentrations) [Lewis 2011]; 6-azauridine (potent inhibitor) [Lewis 2011]; 6-azido-2'-deoxy-2'-fluoro-beta-D-uridine 5'-O-monophosphate [Lewis 2011]; 6-azido-5-fluorouridine (irreversible inhibitor) [Lewis 2011]; 6-azido-UMP [Lewis 2011]; 6-carbamoyl-UMP [Lewis 2011]; 6-cyano-2'-deoxy-2'-fluoro-beta-D-uridine 5'-O-monophosphate (reversible inhibitor) [Lewis 2011]; 6-cyanouridine [Lewis 2011]; 6-hydroxyuridine (potent inhibitor) [Lewis 2011]; 6-iodouridine [Lewis 2011]; 6-thiocarboxamidouridine (potent inhibitor) [Lewis 2011]; clevudine [Lewis 2011]; gemcitabine [Lewis 2011]; nifedipine (competitive inhibitor) [Lewis 2011]; nimodipine (competitive inhibitor) [Lewis 2011]; pyrazofurin (potent inhibitor) [Lewis 2011]; Xanthosine (potent inhibitor) [Lewis 2011]
Ki in Methanothermobacter thermautotrophicus: 0.46 mM for UMP [Wu 2000b]; inhibition kinetics, isothermal calorimetry [Poduch 2006]; 0.00084 mM for 6-amino-UMP (pH 7.5, 55°C) [Poduch 2006]; 0.0124 mM for 6-aza-UMP (pH 7.5, 55°C) [Poduch 2006]; 0.029 mM for 6-cyano-UMP (pH 7.5, 55°C) [Poduch 2006]; 0.13 mM for XMP [Poduch 2008]; 0.33 mM for UMP [Poduch 2008]; 1.2 mM for CMP [Poduch 2008]; 3.3 mM for TMP [Poduch 2008]; 3.5 mM for AMP [Poduch 2008]; 4.2 mM for GMP [Poduch 2008]; 5.7 mM for IMP [Poduch 2008]; 10 mM for dAMP (above 10 mM) [Poduch 2008]; 0.00019 mM for 6-azidouridine 5'-phosphate [Bello 2008]; 0.00084 mM for 6-aminouridine 5'-phosphate [Bello 2008]; 0.0124 mM for 6-azauridine 5'-phosphate [Bello 2008]; 0.029 mM for 6-cyanouridine 5'-phosphate [Bello 2008]; 0.134 mM for 6-methyluridine 5'-phosphate [Bello 2008]; 0.00019 mM for 6-azidouridine 5'-monophosphate [Kotra 2008]; 0.00084 mM for 6-aminouridine 5'-monophosphate [Kotra 2008]; 0.0062 mM for pyrazofurin-5'-monophosphate (in 50 mM Tris (pH 7.5), 20 mM dithiothreitol, and 40 mM NaCl, at 22°C) [Meza-Avina 2010]; 0.00132 mM for 6-carbamoyl-UMP (in 50 mM Tris, pH 7.5, 20 mM dithiothreitol, and 40 mM NaCl, at 55°C) [Lewis 2011]; 0.0286 mM for 6-cyanouridine (in 50 mM Tris, pH 7.5, 20 mM dithiothreitol, and 40 mM NaCl, at 55°C) [Lewis 2011]; 0.037 mM for 6-cyano-2'-deoxy-2'-fluoro-beta-D-uridine 5'-O-monophosphate (in 50 mM Tris, pH 7.5, 20 mM dithiothreitol, and 40 mM NaCl, at 55°C) [Lewis 2011]; 0.36 mM for 5-cyano-2'-deoxy-2'-fluoro-beta-D-uridine 5'-O-monophosphate (in 50 mM Tris, pH 7.5, 20 mM dithiothreitol, and 40 mM NaCl, at 55°C) [Lewis 2011]; 3.322 mM for 6-amido-2'-deoxy-2'-fluoro-beta-D-uridine 5'-O-monophosphate (in 50 mM Tris, pH 7.5, 20 mM dithiothreitol, and 40 mM NaCl, at 55°C) [Lewis 2011]
KM in Methanothermobacter thermautotrophicus: kinetics, most proficient enzyme known [Lee 2001]; kinetics [Poduch 2006]; 0.005 mM for orotidine 5'-phosphate (pH 7.5, 55°C) [Poduch 2006]; 0.0048 mM for orotidine 5'-phosphate [Poduch 2008]; 0.0037 mM for orotidine 5'-phosphate (in 50 mM Tris (pH 7.5), 20 mM dithiothreitol, and 40 mM NaCl, at 22°C) [Meza-Avina 2010]; 0.0018 mM for orotidine 5'-phosphate (wild-type, pH 7.1, 25°C) [Desai 2012]; 0.0055 mM for orotidine 5'-phosphate (mutant Y206F, pH 7.1, 25°C) [Desai 2012]; 0.024 mM for orotidine 5'-phosphate (mutant V182A, pH 7.1, 25°C) [Desai 2012]; 0.03 mM for orotidine 5'-phosphate (mutant R160A, pH 7.1, 25°C) [Desai 2012]; 0.033 mM for orotidine 5'-phosphate (mutant T159V, pH 7.1, 25°C) [Desai 2012]; 0.1 mM for orotidine 5'-phosphate (mutant V182A/Y206F, pH 7.1, 25°C) [Desai 2012]; 0.1-1 mM for orotidine 5'-phosphate (mutant Q185A, pH 7.1, 25°C) [Desai 2012]; 0.13 mM for orotidine 5'-phosphate (mutant R160A/Y206F, pH 7.1, 25°C) [Desai 2012]; 0.3 mM for orotidine 5'-phosphate (mutant T159V/Y206F, pH 7.1, 25°C) [Desai 2012]; 0.6 mM for orotidine 5'-phosphate (mutant R160A/V182A, pH 7.1, 25°C) [Desai 2012]; 0.7 mM for orotidine 5'-phosphate (mutant T159V/V182A, pH 7.1, 25°C) [Desai 2012]; 0.98 mM for orotidine 5'-phosphate (mutant R203A, pH 7.1, 25°C) [Desai 2012]; 1.9 mM for orotidine 5'-phosphate (mutant T159V/V182A/Y206F, pH 7.1, 25°C) [Desai 2012]
kcat in Methanothermobacter thermautotrophicus: highly proficient enzyme [Wu 2002]; 50% reduced kcat-value for 4-thioorotidine 5'-phosphate compared with orotidine 5'-phosphate as substrate [Lee 2001]; remarkable catalytic power [Wu 2000b]; 21 s-1 for orotidine 5'-phosphate (pH 7.5, 55°C) [Poduch 2006]; 20.7 s-1 for orotidine 5'-phosphate [Poduch 2008]; 0.24 s-1 for orotidine 5'-phosphate (mutant T159V/V182A/Y206F, pH 7.1, 25°C) [Desai 2012]; 0.56 s-1 for orotidine 5'-phosphate (mutant T159V/V182A, pH 7.1, 25°C) [Desai 2012]; 1 s-1 for orotidine 5'-phosphate (mutant R160A/V182A, pH 7.1, 25°C) [Desai 2012]; 1.1 s-1 for orotidine 5'-phosphate (mutant R160A/Y206F, pH 7.1, 25°C) [Desai 2012]; 1.1 s-1 for orotidine 5'-phosphate (mutant T159V/Y206F, pH 7.1, 25°C) [Desai 2012]; 1.4 s-1 for orotidine 5'-phosphate (mutant Q185A, pH 7.1, 25°C) [Desai 2012]; 1.5 s-1 for orotidine 5'-phosphate (mutant R203A, pH 7.1, 25°C) [Desai 2012]; 1.5 s-1 for orotidine 5'-phosphate (mutant V182A/Y206F, pH 7.1, 25°C) [Desai 2012]; 2 s-1 for orotidine 5'-phosphate (mutant R160A, pH 7.1, 25°C) [Desai 2012]; 2.3 s-1 for orotidine 5'-phosphate (mutant T159V, pH 7.1, 25°C) [Desai 2012]; 3 s-1 for orotidine 5'-phosphate (mutant V182A, pH 7.1, 25°C) [Desai 2012]; 4.1 s-1 for orotidine 5'-phosphate (mutant Y206F, pH 7.1, 25°C) [Desai 2012]; 5.3 s-1 for orotidine 5'-phosphate (wild-type, pH 7.1, 25°C) [Desai 2012]
kcat/KM in Methanothermobacter thermautotrophicus: 0.13 mM-1 s-1 for orotidine 5'-phosphate (mutant T159V/V182A/Y206F, pH 7.1, 25°C) [Desai 2012]; 0.8 mM-1 s-1 for orotidine 5'-phosphate (mutant T159V/V182A, pH 7.1, 25°C) [Desai 2012]; 1.5 mM-1 s-1 for orotidine 5'-phosphate (mutant R203A, pH 7.1, 25°C) [Desai 2012]; 1.7 mM-1 s-1 for orotidine 5'-phosphate (mutant R160A/V182A, pH 7.1, 25°C) [Desai 2012]; 3.7 mM-1 s-1 for orotidine 5'-phosphate (mutant T159V/Y206F, pH 7.1, 25°C) [Desai 2012]; 8.5 mM-1 s-1 for orotidine 5'-phosphate (mutant R160A/Y206F, pH 7.1, 25°C) [Desai 2012]; 13 mM-1 s-1 for orotidine 5'-phosphate (mutant Q185A, pH 7.1, 25°C) [Desai 2012]; 15 mM-1 s-1 for orotidine 5'-phosphate (mutant V182A/Y206F, pH 7.1, 25°C) [Desai 2012]; 67 mM-1 s-1 for orotidine 5'-phosphate (mutant R160A, pH 7.1, 25°C) [Desai 2012]; 70 mM-1 s-1 for orotidine 5'-phosphate (mutant T159V, pH 7.1, 25°C) [Desai 2012]; 130 mM-1 s-1 for orotidine 5'-phosphate (mutant V182A, pH 7.1, 25°C) [Desai 2012]; 750 mM-1 s-1 for orotidine 5'-phosphate (mutant Y206F, pH 7.1, 25°C) [Desai 2012]; 2900 mM-1 s-1 for orotidine 5'-phosphate (wild-type, pH 7.1, 25°C) [Desai 2012]
Variants in Methanothermobacter thermautotrophicus: D70A (inactive active site mutant) [Wu 2002]; D70A/K72A (active site double mutant, markedly less stable than native enzyme) [Wu 2002]; D70G (active site mutant, markedly less stable than native enzyme) [Wu 2002]; D70N (active site mutant) [Wu 2002]; D75N (mutation of an active site residue contributed by the other monomer in the active dimer) [Wu 2002]; K42A (active site mutant) [Wu 2002]; K72A (inactive active site mutant) [Wu 2002]; Q185A (active site mutant, orotate recognition mutant) [Wu 2002]; S127A (active site mutant, orotate recognition mutant) [Wu 2002]; D70A (active site mutant) [Gao 2003]; K82A (crystallization data) [Desai 2012]; Q185A (220fold decrease in catalytic efficiency) [Desai 2012]; Q185A/R203A (loss of activity) [Desai 2012]; R160A (43fold decrease in catalytic efficiency) [Desai 2012]; R160A/R203A (loss of activity) [Desai 2012]; R160A/V182A (1700fold decrease in catalytic efficiency) [Desai 2012]; R160A/Y206F (crystallization data) [Desai 2012]; R160A/Y206F (340fold decrease in catalytic efficiency) [Desai 2012]; R203A (1900fold decrease in catalytic efficiency) [Desai 2012]; R203A/R160A (crystallization data) [Desai 2012]; R203A/T159V (crystallization data) [Desai 2012]; R203A/V182A (crystallization data) [Desai 2012]; T159A (crystallization data) [Desai 2012]; T159S (crystallization data) [Desai 2012]; T159V (41fold decrease in catalytic efficiency) [Desai 2012]; T159V/R203A (loss of activity) [Desai 2012]; T159V/V182A (3600fold decrease in catalytic efficiency) [Desai 2012]; T159V/V182A/Y206F (20000fold decrease in catalytic efficiency) [Desai 2012]; T159V/Y206F (780fold decrease in catalytic efficiency) [Desai 2012]; V182A (22fold decrease in catalytic efficiency) [Desai 2012]; V182A/R203A (loss of activity) [Desai 2012]; V182A/Y206F (190fold decrease in catalytic efficiency) [Desai 2012]; Y206F (4fold decrease in catalytic efficiency) [Desai 2012]
Subunits in Methanothermobacter thermautotrophicus: dimer [Wu 2002, Lee 2001, Wu 2000b, Hu 2008]
Molecular weight in Methanothermobacter thermautotrophicus: 27340 Da [Poduch 2008]
pH optimum in Methanothermobacter thermautotrophicus: 7.5 (assay at) [Poduch 2006, Bello 2007]; 7.5 (activity assay) [Poduch 2008, Bello 2008]; 7.1 (assay at) [Desai 2012]
Temperature optimum in Methanothermobacter thermautotrophicus: 55 °C (assay at) [Poduch 2006]; 22 °C (assay at room temperature) [Bello 2007]; 55 °C (activity assay) [Poduch 2008, Bello 2008]; 25 °C (assay at) [Desai 2012]
Thermal stability in Methanothermobacter thermautotrophicus: 70 °C (Tm above 70°C) [Wu 2002]
Stability in Methanothermobacter thermautotrophicus: Asp-70 makes a crucial contribution to enzyme stability [Wu 2002]
Crystal structure in Methanothermobacter thermautotrophicus: with and without the inhibitor 6-azaUMP, vapour-diffusion method [Wu 2000a]; native ODCase complexed with 6-azauridine 5'-phosphate, several active site mutants complexed with a variety of ligands, including substrate, product and inhibitors [Wu 2002]; X-ray structure of ODCase complexed with 6-azaorotidine 5-phosphate [Gao 2003]; in complex with the inhibitor 6-azauridine 5-phosphate [Lee 2001]; ligand-free ODCase form and complexed with 6-azauridine 5-phosphate [Wu 2000b]; hanging drop vapor diffusion method, using 100 mM Tris-HCl, pH 8.4, 2.12 M ammonium sulfate (enzyme in complex with barbiturate ribonucleoside-5'-monophosphate and 1-(5-monophosphoryl-beta-D-ribofuranos-1-yl)-5-cyanouracil) or using 100 mM Tris-HCl, pH 8.4, 1.4 M ammonium sulfate (enzyme in complex with pyrazofurin-5'-monophosphate) [Meza-Avina 2010]; eight different crystal forms are grown by the sitting drop method at room temperature for single mutant enzymes liganded with 1-(5-phospho-beta-ribofuranosyl)barbituric acid: Q185A/[1-(5-phospho-beta-D-ribofuranosyl)barbituric acid], R203A/[1-(5-phospho-beta-ribofuranosyl)barbituric acid], T159V/[1-(5-phospho-beta-D-ribofuranosyl)barbituric acid], T159A/[1-(5-phospho-beta-D-ribofuranosyl)barbituric acid], T159S/[1-(5-phospho-beta-D-ribofuranosyl)barbituric acid], R160A/[1-(5-phospho-beta-D-ribofuranosyl)barbituric acid], Y206F/[1-(5-phospho-beta-ribofuranosyl)barbituric acid], K82A/[1-(5-phospho-beta-D-ribofuranosyl)barbituric acid] [Desai 2012]; mutants Q185A, R203A, T159V, T159A, T159S, R160A, Y206F, K82A, and double- and triple mutants, to 1.3-1.6 A resolution [Desai 2012]; crystal structures with ligand anlogues. Enzyme can distort the bond between the aromatic ring of a ligand and its C6 substituent, regardless of the latter's charge or size. The distortion contributes 3.7 kcal/mol to the catalysis. In their respective complexes, 6-methyl-UMP displays significant distortion of its methyl substituent bond, 6-amino-UMP shows the competition between the K72 and C6 substituents for a position close to D70, and the methyl and ethyl esters of orotidine 5'-monophosphate both induce rotation of the carboxylate group substituent out of the plane of the pyrimidine ring. In addition, the bond between the carboxylate group and the pyrimidine ring is distorted [Fujihashi 2013]
Cloning in Methanothermobacter thermautotrophicus: expression in SKP10 cells [Wu 2002]; expression in Escherichia coli [Wu 2000b]
Purification in Methanothermobacter thermautotrophicus: recombinant enzyme [Wu 2002, Wu 2000b]
Reaction and mechanism in Plasmodium falciparum: orotidine 5'-phosphate = UMP + CO2 (decarboxylation mechanism, substrate recognition mechanism with dynamic structural changes, as well as the rearrangement of the hydrogen bond array at the active site) [Tokuoka 2008]
Natural substrates and products in Plasmodium falciparum: Orotidine 5'-phosphate -> UMP + CO2 (the sixth enzyme in the pathway catalyzing formation of uridine 5'-monophosphate) [Krungkrai 2004]; Orotidine 5'-phosphate -> UMP + CO2 (final step in the de novo synthesis of uridine 5'-monophosphate, UMP, defects in the enzyme are lethal in the malaria parasite) [Krungkrai 2006]; Orotidine 5'-phosphate -> UMP + CO2 [Tokuoka 2008, Bello 2007, Langley 2008, Poduch 2008, Bello 2008, Meza-Avina 2008, Kotra 2008, Imprasittichail 2014, Paojinda 2018]
Substrates and products in Plasmodium falciparum: Orotidine 5'-phosphate -> UMP + CO2 [Krungkrai 2005, Krungkrai 2006, Meza-Avina 2010]; Orotidine 5'-phosphate -> UMP + CO2 (change in active-site structure upon binding of orotidine 5'-phosphate/UMP, the backbone amide of Arg294 interacts directly with the phosphate group of the ligands, rearrangement of hydrogen-bond network around Lys102, overview) [Tokuoka 2008]; Orotidine 5'-phosphate -> UMP + CO2 (the enzyme catalyzes the decarboxylation of orotidine 5'-monophosphate without any covalent intermediates, active site residues in ODCase are involved in an extensive hydrogen-bonding network, active site Lys42) [Bello 2007]; 6-cyanouridine 5'-monophosphate -> 6-hydroxyuridine 5'-monophosphate + CN- (pseudohydrolysis process) [Kotra 2008]
Inhibitors (-) in Plasmodium falciparum: 5-fluoro-UMP [Krungkrai 2004]; 6-aza-UMP [Krungkrai 2004]; UMP [Krungkrai 2004, Poduch 2008, Purohit 2012]; 6-iodouridine 5'-monophosphate (i.e. 6-iodo-UMP, irreversible inhibition, mass spectral analysis of the enzyme-inhibitor complex, binding to the enzyme is accompanied by loss of two protons and the iodo moiety, covalent bond formation, the inhibitor exhibits potent antiplasmodial activity) [Bello 2007]; 6-azauridine 5'-monophosphate [Langley 2008, Meza-Avina 2008]; allopurinol-3-riboside 5'-monophosphate [Langley 2008]; pyrazofurin 5'-monophosphate [Langley 2008, Meza-Avina 2008]; xanthosine 5'-monophosphate [Langley 2008, Meza-Avina 2008]; GMP [Poduch 2008]; IMP [Poduch 2008]; TMP [Poduch 2008]; XMP [Poduch 2008]; 6-amino-uridine 5'-monophosphate [Bello 2008]; 6-aza-uridine 5'-monophosphate [Bello 2008]; 6-azido-uridine 5'-monophosphate [Bello 2008]; 6-cyano-uridine 5'-monophosphate [Bello 2008]; 6-methyl-uridine 5'-monophosphate [Bello 2008]; 6-aminouridine 5'-monophosphate [Meza-Avina 2008, Kotra 2008]; 6-cyanouridine 5'-monophosphate [Meza-Avina 2008, Kotra 2008]; 6-iodouridine 5'-monophosphate [Meza-Avina 2008, Kotra 2008]; 6-thiocarboxamidouridine 5'-monophosphate [Meza-Avina 2008]; barbituric acid ribonucleoside 5'-monophosphate [Meza-Avina 2008]; 6-azidouridine 5'-monophosphate [Kotra 2008]; 6-methyl-uridine [Kotra 2008]; 5-cyano-UMP (poor inhibition) [Meza-Avina 2010]; barbiturate ribonucleoside 5'-monophosphate (very potent inhibitor) [Meza-Avina 2010]; nifedipine (competitive inhibition) [Meza-Avina 2010]; nimodipine (competitive inhibition) [Meza-Avina 2010]; pyrazofurin (also known as pyrazomycin, potent inhibitor) [Meza-Avina 2010]; pyrazofurin-5'-monophosphate (slow tight binding inhibitor) [Meza-Avina 2010]; 4-(2-hydroxy-4-methoxyphenyl)-4-oxobutanoic acid (the inhibitor molecule occupies a part of the active site that overlaps with the phosphate-binding region in the OMP- or UMP-bound complexes. The carboxyl group of the inhibitor causes a dramatic movement of the L1 and L2 loops that play a role in the recognition of the substrate and product molecules) [Takashima 2012]; (5-(4-amino-3-oxido-2-oxopyrimidin-1-yl)-3,4-dihydroxyoxolan-2-yl)-methyl dihydrogen phosphate (i.e. CMP-N3-oxide) [Purohit 2012]; CMP (weak inhibitor) [Purohit 2012]; 6-aza-UMP (competitive inhibition) [Paojinda 2018]; UMP (competitive inhibition) [Paojinda 2018]
Ki in Plasmodium falciparum: 0.12 mM for UMP [Krungkrai 2004]; 0.14 mM for 6-aza-UMP [Krungkrai 2004]; 0.67 mM for 5-fluoro-UMP [Krungkrai 2004]; 0.0000036 mM for pyrazofurin 5'-monophosphate [Langley 2008]; 0.0000044 mM for xanthosine 5'-monophosphate [Langley 2008]; 0.000012 mM for 6-azauridine 5'-monophosphate [Langley 2008]; 0.00024 mM for allopurinol-3-riboside 5'-monophosphate [Langley 2008]; 0.043 mM for XMP [Poduch 2008]; 0.21 mM for UMP [Poduch 2008]; 2.1 mM for GMP [Poduch 2008]; 4 mM for IMP [Poduch 2008]; 10 mM for TMP [Poduch 2008]; 0.0011 mM for 6-aza-uridine 5'-monophosphate [Bello 2008]; 0.002 mM for 6-azido-uridine 5'-monophosphate [Bello 2008]; 0.0021 mM for 6-amino-uridine 5'-monophosphate [Bello 2008]; 0.026 mM for 6-cyano-uridine 5'-monophosphate [Bello 2008]; 0.0341 mM for 6-methyl-uridine 5'-monophosphate [Bello 2008]; 0.002 mM for 6-azidouridine 5'-monophosphate [Kotra 2008]; 9.1 mM for 5-cyano-UMP (in 50 mM Tris (pH 7.5), 20 mM dithiothreitol, and 40 mM NaCl, at 22°C) [Meza-Avina 2010]; 0.022 mM for (5-(4-amino-3-oxido-2-oxopyrimidin-1-yl)-3,4-dihydroxyoxolan-2-yl)-methyl dihydrogen phosphate (pH 7.5, 22°C) [Purohit 2012]; 0.21 mM for UMP (pH 7.5, 22°C) [Purohit 2012]; 0.0001 mM for 6-aza-UMP (pH and temperature not specified in the publication, recombinant multienzyme complex, versus OMPDC activity) [Paojinda 2018]; 0.001 mM for 6-aza-UMP (pH and temperature not specified in the publication, recombinant monofunctional enzyme, versus OMPDC activity) [Paojinda 2018]; 0.0195 mM for 6-aza-UMP (pH and temperature not specified in the publication, recombinant bifunctional enzyme, versus OMPDC activity) [Paojinda 2018]; 0.078 mM for UMP (pH and temperature not specified in the publication, recombinant bifunctional enzyme, versus OMPDC activity) [Paojinda 2018]; 0.12 mM for UMP (pH and temperature not specified in the publication, recombinant multienzyme complex, versus OMPDC activity) [Paojinda 2018]; 0.25 mM for UMP (pH and temperature not specified in the publication, recombinant monofunctional enzyme, versus OMPDC activity) [Paojinda 2018]
IC50 in Plasmodium falciparum: 0.0044-0.0062 mM for 6-iodo-UMP (pH 7.5, 22°C, with different Plasmodium falciparum isolates) [Bello 2007]; 0.0044 mM for 6-iodouridine 5'-monophosphate (chloroquine-resistant strain) [Kotra 2008]; 0.0062 mM for 6-iodouridine 5'-monophosphate (chloroquine-sensitive strain) [Kotra 2008]; 0.5305 mM for 6-methyl-uridine [Kotra 2008]
KM in Plasmodium falciparum: 0.0032 mM for orotidine 5'-phosphate (pH 8.0, 37°C) [Krungkrai 2004]; 0.0032 mM for orotidine 5'-phosphate (multienzyme complex of orotate phosphoribosyltransferase and orotidine 5'-monophosphate decarboxylase) [Krungkrai 2005]; 0.0134 mM for orotidine 5'-phosphate (monofunctional enzyme expressed in Escherichia coli) [Krungkrai 2005]; 0.00035 mM for orotidine 5'-phosphate [Langley 2008]; 0.0013 mM for orotidine 5'-phosphate [Poduch 2008]; Michaelis-Menten kinetics [Paojinda 2018]; 0.002 mM for orotidine 5'-phosphate (pH and temperature not specified in the publication, recombinant bifunctional enzyme, OMPDC activity) [Paojinda 2018]; 0.0105 mM for orotidine 5'-phosphate (pH and temperature not specified in the publication, recombinant multienzyme complex, OMPDC activity) [Paojinda 2018]; 0.0134 mM for orotidine 5'-phosphate (pH and temperature not specified in the publication, recombinant monofunctional enzyme, OMPDC activity) [Paojinda 2018]
kcat in Plasmodium falciparum: 15.6 s-1 for orotidine 5'-phosphate (pH 8.0, 37°C) [Krungkrai 2004]; 7.5 s-1 for orotidine 5'-phosphate (monofunctional enzyme expressed in Escherichia coli) [Krungkrai 2005]; 24.6 s-1 for orotidine 5'-phosphate (multienzyme complex of orotate phosphoribosyltransferase and orotidine 5'-monophosphate decarboxylase) [Krungkrai 2005]; 6.7 s-1 for orotidine 5'-phosphate [Poduch 2008]; 7.5 s-1 for orotidine 5'-phosphate (pH and temperature not specified in the publication, recombinant monofunctional enzyme, OMPDC activity) [Paojinda 2018]; 30.7 s-1 for orotidine 5'-phosphate (pH and temperature not specified in the publication, recombinant multienzyme complex, OMPDC activity) [Paojinda 2018]; 985.8 s-1 for orotidine 5'-phosphate (pH and temperature not specified in the publication, recombinant bifunctional enzyme, OMPDC activity) [Paojinda 2018]
kcat/KM in Plasmodium falciparum: 559.7 mM-1 s-1 for orotidine 5'-phosphate (pH and temperature not specified in the publication, recombinant monofunctional enzyme, OMPDC activity) [Paojinda 2018]; 2923.8 mM-1 s-1 for orotidine 5'-phosphate (pH and temperature not specified in the publication, recombinant multienzyme complex, OMPDC activity) [Paojinda 2018]; 492900 mM-1 s-1 for orotidine 5'-phosphate (pH and temperature not specified in the publication, recombinant bifunctional enzyme, OMPDC activity) [Paojinda 2018]
Specific activity in Plasmodium falciparum: 5.625 µmol/min/mg [Krungkrai 2004]; 10 µmol/min/mg (purified recombinant enzyme) [Krungkrai 2006]; 10 µmol/min/mg [Tokuoka 2008]

Enzyme: EC 4.1.1.23: orotidine-5'-phosphate decarboxylase.
Protein in Methanothermobacter thermautotrophicus: studied in [Wu 2000a, Wu 2002, Gao 2003, Lee 2001, Wu 2000b, Poduch 2006, Bello 2007, Hu 2008, Bello 2008, Meza-Avina 2010, Wu 2010, Lewis 2011]; pyrF (O26232) [Poduch 2008, Chien 2008, Kotra 2008, Desai 2012, Fujihashi 2013]
Names used in Methanothermobacter thermautotrophicus: ODCase [Poduch 2006, Bello 2007, Hu 2008, Poduch 2008, Bello 2008, Chien 2008, Kotra 2008, Meza-Avina 2010, Wu 2010, Lewis 2011]; Orotidine monophosphate decarboxylase [Poduch 2006, Poduch 2008, Bello 2008]; orotidine 5-monophosphate decarboxylase [Bello 2007]; Orotidine 5'-monophosphate decarboxylase [Hu 2008, Bello 2008, Chien 2008, Wu 2010, Lewis 2011, Desai 2012]; Orotidine-5'-monophosphate decarboxylase [Kotra 2008, Meza-Avina 2010]; OMPDCase [Lewis 2011]; OMPDC [Desai 2012]; PyrF [Desai 2012]
Protein in Plasmodium falciparum: studied in [Krungkrai 2004, Krungkrai 2006, Tokuoka 2008, Meza-Avina 2008, Kotra 2008, Meza-Avina 2010]; ompdc (Q8T6J6) [Krungkrai 2005, Langley 2008, Takashima 2012, Paojinda 2018]; Q8IJH3 [Bello 2007, Poduch 2008, Bello 2008]; Q8IJH3 (isolate 3D7) [Purohit 2012]; A0A1D3TG46 [Imprasittichail 2014]

References:
[Wu 2000a] Wu, N.; Christendat, D.; Dharamsi, A.; Pai, E.F. Purification, crystallization and preliminary X-ray study of orotidine 5'-monophosphate decarboxylase (2000), Acta Crystallogr. Sect. D, 56, 912-914.
[Wu 2002] Wu, N.; Gillon, W.; Pai, E.F. Mapping the active site-ligand interactions of orotidine 5'-monophosphate decarboxylase by crystallography (2002), Biochemistry, 41, 4002-4011.
[Gao 2003] Gao, J. Catalysis by enzyme conformational change as illustrated by orotidine 5'-monophosphate decarboxylase (2003), Curr. Opin. Struct. Biol., 13, 184-192.
[Lee 2001] Lee, T.S.; Chong, L.T.; Chodera, J.D.; Kollman, P.A. An alternative explanation for the catalytic proficiency of orotidine 5'-phosphate decarboxylase (2001), J. Am. Chem. Soc., 123, 12837-12848.
[Wu 2000b] Wu, N.; Mo, Y.; Gao, J.; Pai, E.F. Electrostatic stress in catalysis: structure and mechanism of the enzyme orotidine monophosphate decarboxylase (2000), Proc. Natl. Acad. Sci. USA, 97, 2017-2022.
[Krungkrai 2004] Krungkrai, S.R.; Prapunwattana, P.; Horii, T.; Krungkrai, J. Orotate phosphoribosyltransferase and orotidine 5'-monophosphate decarboxylase exist as multienzyme complex in human malaria parasite Plasmodium falciparum (2004), Biochem. Biophys. Res. Commun., 318, 1012-1018.
[Krungkrai 2005] Krungkrai, S.R.; DelFraino, B.J.; Smiley, J.A.; Prapunwattana, P.; Mitamura, T.; Horii, T.; Krungkrai, J. A novel enzyme complex of orotate phosphoribosyltransferase and orotidine 5'-monophosphate decarboxylase in human malaria parasite Plasmodium falciparum: physical association, kinetics, and inhibition characterization (2005), Biochemistry, 44, 1643-1652.
[Krungkrai 2006] Krungkrai, S.R.; Tokuoka, K.; Kusakari, Y.; Inoue, T.; Adachi, H.; Matsumura, H.; Takano, K.; Murakami, S.; Mori, Y.; Kai, Y.; Krungkrai, J.; Horii, T. Crystallization and preliminary crystallographic analysis of orotidine 5-monophosphate decarboxylase from the human malaria parasite Plasmodium falciparum (2006), Acta Crystallogr. Sect. F, F62, 542-545.
[Tokuoka 2008] Tokuoka, K.; Kusakari, Y.; Krungkrai, S.R.; Matsumura, H.; Krungkrai, J.; Horii, T.; Inoue, T. Structural basis for the decarboxylation of orotidine 5-monophosphate (OMP) by Plasmodium falciparum OMP decarboxylase (2008), J. Biochem., 143, 69-78.
[Poduch 2006] Poduch, E.; Bello, A.M.; Tang, S.; Fujihashi, M.; Pai, E.F.; Kotra, L.P. Design of inhibitors of orotidine monophosphate decarboxylase using bioisosteric replacement and determination of inhibition kinetics (2006), J. Med. Chem., 49, 4937-4945.
[Bello 2007] Bello, A.M.; Poduch, E.; Fujihashi, M.; Amani, M.; Li, Y.; Crandall, I.; Hui, R.; Lee, P.I.; Kain, K.C.; Pai, E.F.; Kotra, L.P. A potent, covalent inhibitor of orotidine 5-monophosphate decarboxylase with antimalarial activity (2007), J. Med. Chem., 50, 915-921.
[Langley 2008] Langley, D.B.; Shojaei, M.; Chan, C.; Lok, H.C.; Mackay, J.P.; Traut, T.W.; Guss, J.M.; Christopherson, R.I. Structure and inhibition of orotidine 5-monophosphate decarboxylase from Plasmodium falciparum (2008), Biochemistry, 47, 3842-3854.
[Hu 2008] Hu, H.; Boone, A.; Yang, W. Mechanism of OMP decarboxylation in orotidine 5-monophosphate decarboxylase (2008), J. Am. Chem. Soc., 130, 14493-14503.
[Poduch 2008] Poduch, E.; Wei, L.; Pai, E.F.; Kotra, L.P. Structural diversity and plasticity associated with nucleotides targeting orotidine monophosphate decarboxylase (2008), J. Med. Chem., 51, 432-438.
[Bello 2008] Bello, A.M.; Poduch, E.; Liu, Y.; Wei, L.; Crandall, I.; Wang, X.; Dyanand, C.; Kain, K.C.; Pai, E.F.; Kotra, L.P. Structure-activity relationships of C6-uridine derivatives targeting plasmodia orotidine monophosphate decarboxylase (2008), J. Med. Chem., 51, 439-448.
[Meza-Avina 2008] Meza-Avina, M.E.; Wei, L.; Buhendwa, M.G.; Poduch, E.; Bello, A.M.; Pai, E.F.; Kotra, L.P. Inhibition of orotidine 5-monophosphate decarboxylase and its therapeutic potential (2008), Mini Rev. Med. Chem., 8, 239-247.
[Chien 2008] Chien, T.C.; Jen, C.H.; Wu, Y.J.; Liao, C.C. Chemical models and their mechanistic implications for the transformation of 6-cyanouridine 5-monophosphate catalyzed by orotidine 5-monophosphate decarboxylase (2008), Nucleic Acids Symp. Ser., 52, 297-298.
[Kotra 2008] Kotra, L.P.; Pai, E.F. Inhibition of orotidine-5-monophosphate decarboxylase--discoveries and lessons (2008), Nucleic Acids Symp. Ser., 52, 85-86.
[Meza-Avina 2010] Meza-Avina, M.E.; Wei, L.; Liu, Y.; Poduch, E.; Bello, A.M.; Mishra, R.K.; Pai, E.F.; Kotra, L.P. Structural determinants for the inhibitory ligands of orotidine-5'-monophosphate decarboxylase (2010), Bioorg. Med. Chem., 18, 4032-4041.
[Wu 2010] Wu, Y.J.; Liao, C.C.; Jen, C.H.; Shih, Y.C.; Chien, T.C. Chemical models and their mechanistic implications for the transformation of 6-cyanouridine 5-monophosphate catalyzed by orotidine 5'-monophosphate decarboxylase (2010), Chem. Commun. (Camb. ), 46, 4821-4823.
[Lewis 2011] Lewis, M.; Meza-Avina, M.E.; Wei, L.; Crandall, I.E.; Bello, A.M.; Poduch, E.; Liu, Y.; Paige, C.J.; Kain, K.C.; Pai, E.F.; Kotra, L.P. Novel interactions of fluorinated nucleotide derivatives targeting orotidine 5'-monophosphate decarboxylase (2011), J. Med. Chem., 54, 2891-2901.
[Desai 2012] Desai, B.J.; Wood, B.M.; Fedorov, A.A.; Fedorov, E.V.; Goryanova, B.; Amyes, T.L.; Richard, J.P.; Almo, S.C.; Gerlt, J.A. Conformational changes in orotidine 5-monophosphate decarboxylase: a structure-based explanation for how the 5-phosphate group activates the enzyme (2012), Biochemistry, 51, 8665-8678.
[Fujihashi 2013] Fujihashi, M.; Ishida, T.; Kuroda, S.; Kotra, L.P.; Pai, E.F.; Miki, K. Substrate distortion contributes to the catalysis of orotidine 5-monophosphate decarboxylase (2013), J. Am. Chem. Soc., 135, 17432-17443.
[Takashima 2012] Takashima, Y.; Mizohata, E.; Krungkrai, S.R.; Fukunishi, Y.; Kinoshita, T.; Sakata, T.; Matsumura, H.; Krungkrai, J.; Horii, T.; Inoue, T. The in silico screening and X-ray structure analysis of the inhibitor complex of Plasmodium falciparum orotidine 5-monophosphate decarboxylase (2012), J. Biochem., 152, 133-138.
[Purohit 2012] Purohit, M.K.; Poduch, E.; Wei, L.W.; Crandall, I.E.; To, T.; Kain, K.C.; Pai, E.F.; Kotra, L.P. Novel cytidine-based orotidine-5-monophosphate decarboxylase inhibitors with an unusual twist (2012), J. Med. Chem., 55, 9988-9997.
[Imprasittichail 2014] Imprasittichail, W.; Roytrakul, S.; Krungkrai, S.R.; Krungkrail, J. A unique insertion of low complexity amino acid sequence underlies protein-protein interaction in human malaria parasite orotate phosphoribosyltransferase and orotidine 5-monophosphate decarboxylase (2014), Asian Pac. J. Trop. Med., 7, 184-192 .
[Paojinda 2018] Paojinda, P.; Imprasittichai, W.; Krungkrai, S.R.; Palacpac, N.M.Q.; Horii, T.; Krungkrai, J. Bifunctional activity of fused Plasmodium falciparum orotate phosphoribosyltransferase and orotidine 5'-monophosphate decarboxylase (2018), Parasitol. Int., 67, 79-84 .